Trichlorfon
Homo sapiens, Comparative Toxicogenomics Database, MeSH D014236

Trichlorfon results in decreased expression of protein:
- GAP43, NEFH, SYN1, SYP (PMID 27939611)
- BCL2 (PMID 19631781)
- SERPINA3 (PMID 10599054)

Trichlorfon results in decreased activity of protein:
- ACHE (PMID 10718203)
- BCHE (PMID 18825528)
- CAT (PMID 15386949)
- PNPLA6 (PMID 9268605)

Trichlorfon results in increased activity of protein:
- HNF4A, NFE2L2 (PMID 20143881)
- CAT (PMID 17697763)

Trichlorfon metabolite results in decreased activity of protein:
- ACHE (PMID 30625376)

Trichlorfon results in increased secretion of protein alternative form:
- APP (PMID 11526466)

Trichlorfon results in decreased expression of mRNA:
- STAR (PMID 17329077)

Trichlorfon results in increased expression of protein:
- TP53 (PMID 19631781)

Interactions in context:
- asoxime chloride inhibits the reaction [Trichlorfon results in decreased activity of ACHE protein] (PMID 8783813)
- HLo 7 inhibits the reaction [Trichlorfon results in decreased activity of ACHE protein] (PMID 8783813)
- Obidoxime Chloride inhibits the reaction [Trichlorfon results in decreased activity of ACHE protein] (PMID 8783813)
- pralidoxime inhibits the reaction [Trichlorfon results in decreased activity of ACHE protein] (PMID 18070496, 8783813)
- [Trichlorfon co-treated with Dichlorvos] results in decreased activity of ACHE protein (PMID 4859365)
- 1-(4-hydroxyiminomethylpyridinium)-4-(4-carbamoylpyridinium)butane inhibits the reaction [Trichlorfon results in decreased activity of BCHE protein] (PMID 18825528)
- asoxime chloride inhibits the reaction [Trichlorfon results in decreased activity of BCHE protein] (PMID 18825528)
- Obidoxime Chloride inhibits the reaction [Trichlorfon results in decreased activity of BCHE protein] (PMID 18825528)
- pralidoxime inhibits the reaction [Trichlorfon results in decreased activity of BCHE protein] (PMID 18825528)
- Tetradecanoylphorbol Acetate inhibits the reaction [Trichlorfon results in decreased expression of BCL2 protein] (PMID 19631781)
- Tetradecanoylphorbol Acetate inhibits the reaction [Trichlorfon results in increased cleavage of and results in increased activity of CASP12 protein] (PMID 19631781)
- Trichlorfon results in increased cleavage of and results in increased activity of CASP12 protein (PMID 19631781)
- [Verapamil co-treated with Ruthenium Red co-treated with 2-aminoethoxydiphenyl borate] inhibits the reaction [Trichlorfon results in increased cleavage of and results in increased activity of CASP12 protein] (PMID 19631781)
- Tetradecanoylphorbol Acetate inhibits the reaction [Trichlorfon results in increased cleavage of and results in increased activity of CASP3 protein] (PMID 19631781)
- Trichlorfon results in increased cleavage of and results in increased activity of CASP3 protein (PMID 19631781)
- [Verapamil co-treated with Ruthenium Red co-treated with 2-aminoethoxydiphenyl borate] inhibits the reaction [Trichlorfon results in increased cleavage of and results in increased activity of CASP3 protein] (PMID 19631781)
- Trichlorfon inhibits the reaction [FSHB protein results in increased abundance of Progesterone] (PMID 17329077)

Effects on cell and tissue processes:
- Trichlorfon inhibits the reaction [Tretinoin results in increased neuron projection extension], in Neural Stem Cells, Cell Line, Tumor (PMID 27939611)
- Trichlorfon inhibits the reaction [Tretinoin results in increased positive regulation of neuron projection development], in Neural Stem Cells, Cell Line, Tumor (PMID 27939611)
